Pathway figure: Importance of Endoplasmic Reticulum Stress as a Novel Antidepressant Drug Target and Its Potential Impact on CNS Disorders
Paper: The Importance of Endoplasmic Reticulum Stress as a Novel Antidepressant Drug Target and Its Potential Impact on CNS Disorders. Marta Jóźwiak-Bębenista, et al. Pharmaceutics. 2022 Apr;14(4):846. PMC9032101, F1
Candidate Homo sapiens genes, from OCR of the figure and alias matching: BDNF, EDEM1, ATF6, ELF2, ATF4
Candidate Mus musculus genes, from OCR of the figure and alias matching: Bdnf, Edem1, Atf6, Elf2, Atf4

Caption: Under ER stress, the UPR pathway is activated to minimize the accumulation of unfolded and misfolded proteins in the ER. ATF4, activating transcription factor 4; ATF6, activating transcription factor 6; BDNF, brain-derived neurotrophin factor; CHOP, C/EBP-homologous protein; EDEM1, ER Degradation-Enhancing Alpha-Mannosidase-Like Protein 1; eIF2α, eukaryotic translation initiation factor 2α; ER, endoplasmic reticulum; ERAD, endoplasmic reticulum associated degradation; GRP78, 78-kDa glucose-regulated protein; GRP94, 94-kDa glucose-regulated protein; IRE1, inositol requiring enzyme 1; XBP1, X-box binding protein 1; OASIS, old astrocyte specifically induced substance; PERK, protein kinase R-like ER kinase; dashed line—indirectly involved in the UPR pathway.
